sCNTFR-CLCF1 signaling pathway involving IL6ST-LIFR complex (human)
GO-CAM causal activity model. Organism: Homo sapiens.

Activities in causal order:
1. protein carrier activity, enabled by CNTFR [direct assay: PMID 11285233]
   input: CLCF1 [PMID 11285233]
   occurs in: extracellular region [PMID 11285233]
   part of: cytokine-mediated signaling pathway [PMID 11285233]
   directly positively regulates (+) step 3 (CNTFR-CLCF1 complex cytokine activity) [direct assay: PMID 11285233]; step 2 (CLCF1 cytokine activity) [direct assay: PMID 11285233]

2. cytokine activity, enabled by CLCF1 [direct assay: PMID 11285233]
   occurs in: extracellular region [PMID 11285233]
   part of: cytokine-mediated signaling pathway [PMID 11285233]
   directly positively regulates (+) step 3 (CNTFR-CLCF1 complex cytokine activity) [direct assay: PMID 11285233]

3. cytokine activity, enabled by CNTFR-CLCF1 complex (made of CLCF1, CNTFR) [direct assay: PMID 11285233]
   input: IL6ST [PMID 11285233]; LIFR [PMID 11285233]
   occurs in: extracellular region [PMID 11285233]
   part of: cytokine-mediated signaling pathway [PMID 11285233]
   directly positively regulates (+) step 5 (IL6ST cytokine receptor activity) [direct assay: PMID 11285233]; step 4 (LIFR cytokine receptor activity) [direct assay: PMID 11285233]

4. cytokine receptor activity, enabled by LIFR [direct assay: PMID 11285233]
   occurs in: plasma membrane [PMID 1915266]
   part of: cytokine-mediated signaling pathway [PMID 11285233]
   indirectly positively regulates (+) step 6 (STAT3 DNA-binding transcription factor activity, RNA polymerase II-specific) [direct assay: PMID 11285233]

5. cytokine receptor activity, enabled by IL6ST [direct assay: PMID 11285233]
   occurs in: plasma membrane [PMID 19915009]
   part of: cytokine-mediated signaling pathway [PMID 11285233]
   indirectly positively regulates (+) step 6 (STAT3 DNA-binding transcription factor activity, RNA polymerase II-specific) [direct assay: PMID 11285233]

6. DNA-binding transcription factor activity, RNA polymerase II-specific, enabled by STAT3 [direct assay: PMID 32929201]
   occurs in: nucleus [PMID 16285960]
   part of: cytokine-mediated signaling pathway [PMID 11285233]

Gene products: CLCF1, CNTFR, IL6ST, LIFR, STAT3